Metabolic pathways (SABIO-RK pathway) (part 7 of 16)

1083. Oxaloacetate <-> Pyruvate + CO2
   oxaloacetate decarboxylase (EC 4.1.1.112): Cavia porcellus; Homo sapiens; Lactococcus lactis subsp. lactis bv. Diacetylactis citM (Q7X4Z5); Rattus norvegicus Pck1 (P07379); Saccharomyces cerevisiae PCK1 (P10963)
   malate dehydrogenase (oxaloacetate-decarboxylating) (NADP+) (EC 1.1.1.40): Arabidopsis thaliana NADP-ME1 (O82191), NADP-ME4 (Q9CA83), NADP-ME2 (Q9LYG3), NADP-ME3 (Q9XGZ0); Homo sapiens ME1 (P48163)
   phosphoenolpyruvate carboxykinase (GTP) (EC 4.1.1.32): Rattus norvegicus Pck1 (P07379)
   cystathionine gamma-lyase (EC 4.4.1.1): Treponema denticola
   4-hydroxy-2-oxovalerate aldolase (EC 4.1.3.39): Burkholderia xenovorans LB400 bphI (P51015), bphJ (Q79AF6)
   4-hydroxy-2-oxoheptanedioate aldolase (EC 4.1.2.52): Escherichia coli hpcH (Q47098)
   4-hydroxy-2-oxoglutarate aldolase (EC 4.1.3.16): Bos taurus HOGA1 (Q0P5I5)
   4-hydroxy-4-methyl-2-oxoglutarate aldolase (EC 4.1.3.17): Pseudomonas putida Pput_1361 (A5W059)
   activators (+): GDP; Mn2+
   inhibitors (-): Phosphoenolpyruvate
   cofactors: Co2+; Mg2+; Mn2+
1084. ITP + Oxaloacetate <-> Phosphoenolpyruvate + CO2 + IDP
   phosphoenolpyruvate carboxykinase (GTP) (EC 4.1.1.32): Ascaris suum PEPCK (Q05893); Cavia porcellus; Gallus gallus PCK1 (P05153), PCK2 (P21642); Mus musculus Pck1 (Q9Z2V4); Mycobacterium smegmatis pckG (Q9AGJ6); Ovis aries; Rana catesbeiana; Rattus norvegicus Pck1 (P07379); Sus scrofa
   phosphoenolpyruvate carboxykinase (ATP) (EC 4.1.1.49): Saccharomyces cerevisiae
   activators (+): 1,4-Dithiothreitol; Cd2+; Co2+; Fe2+; Mg2+; Mn2+; Zn2+
   inhibitors (-): (E)-Phosphoenol-2-ketobutyrate; (Z)-3-Bromo-phosphoenolpyruvate; (Z)-Phosphoenol-2-ketobutyrate; 2-Oxoglutarate; 2-Phosphoglycolate; D-Phospholactate; L-Phospholactate; Oxalate; alpha-(Dihydroxyphosphinylmethyl)acrylate
   cofactors: Co2+; Mg2+; Mn2+
1085. H+ + NADPH + O2 + o-Cresol <-> H2O + NADP+ + 2,3-Dihydroxytoluene
1086. Succinyl-CoA + Benzylsuccinate <-> Succinate + Benzylsuccinyl-CoA
1087. Morphinone <-> Oripavine
1088. H2O + O2 + Tryptamine <-> NH3 + H2O2 + Indole-3-acetaldehyde
   monoamine oxidase (EC 1.4.3.4): Rattus norvegicus Maob (P19643), Maoa (P21396)
   pyridoxal 5'-phosphate synthase (EC 1.4.3.5): Homo sapiens PNPO (Q9NVS9)
   primary-amine oxidase (EC 1.4.3.21): Homo sapiens AOC2 (O75106)
   non-specific polyamine oxidase (EC 1.5.3.17): Ascaris suum
   cofactors: FAD; Riboflavin-5-phosphate
1089. S-Adenosyl-L-methionine + Tryptamine <-> S-Adenosyl-L-homocysteine + N-Methyltryptamine
   amine N-methyltransferase (EC 2.1.1.49): Homo sapiens INMT (O95050); Oryctolagus cuniculus INMT (O97972)
   inhibitors (-): N,N-Dimethyltryptamine; Naratriptan; Sumatriptan; Zolmitriptan
1090. Secologanin + Dopamine <-> H2O + Deacetylisoipecoside
1091. ADP + D-Glucose <-> AMP + D-Glucose 6-phosphate
   ADP-specific glucokinase (EC 2.7.1.147): Homo sapiens ADPGK (Q9BRR6); Mus musculus; Pyrococcus horikoshii glkA (O58328)
   inhibitors (-): 8-Bromo-AMP
1092. D-Glucose + UDPgalactose <-> alpha-Lactose + UDP
1093. ATP + D-Glucose <-> ADP + D-Glucose 6-phosphate
   hexokinase (EC 2.7.1.1): Asterias amurensis; Bacteroides fragilis Q64YW5; Bos taurus HK1 (P27595); Botrytis cinerea hxk (A1Z0M7); Candida albicans HXK1 (Q59RW5); Drosophila melanogaster; Entamoeba histolytica HXK1 (Q27647), HXK2 (Q27648); Gallus gallus; Homo sapiens HK1 (P19367), GCK (P35557), HK2 (P52789), HK3 (P52790); Kluyveromyces lactis RAG5 (P33284); Mus musculus; Nicotiana tabacum HXK2 (Q6Q8A5); Oncorhynchus mykiss HK1 (Q5G1T8); Oryctolagus cuniculus; Pisum sativum; Plasmodium falciparum HK (Q02155); Rana catesbeiana; Rattus norvegicus Hk1 (P05708), Hk2 (P27881), Hk3 (P27926); Saccharomyces cerevisiae HXK1 (P04806), HXK2 (P04807); Salmo salar; Schizosaccharomyces pombe hxk2 (P50521); Solanum chacoense; Solanum tuberosum HXK1 (O64390); Sulfolobus tokodaii ST2354 (Q96Y14); Sus scrofa; Thermoproteus tenax hxk (Q7ZAH1); Trypanosoma brucei Tb10.70.5800 (Q38C41), HK (Q95PL2); Trypanosoma cruzi Tc00.1047053508951.20 (Q4D3P5), Tc00.1047053510121.20 (Q4DQ27), HK (Q8ST54)
   glucokinase (EC 2.7.1.2): Acer pseudoplatanus; Aeropyrum pernix glk (Q9YA47); Botrytis cinerea glk (A1Z0M6); Escherichia coli glk (P0A6V8); Homo sapiens GCK (P35557); Lactococcus lactis subsp. lactis glk (Q9CE25); Lysinibacillus sphaericus glck (A0SZU9); Mus musculus; Mycobacterium tuberculosis ppgK (A5U654); Oncorhynchus mykiss GK (O93314); Pisum sativum; Rattus norvegicus Gck (P17712); Saccharomyces cerevisiae GLK1 (P17709); Saccharum officinarum; Salmo salar; Streptococcus pyogenes
   N-acetylglucosamine kinase (EC 2.7.1.59): Escherichia coli nagK (P75959)
   N-acylmannosamine kinase (EC 2.7.1.60): Escherichia coli nanK (P45425)
   fructokinase (EC 2.7.1.4): Escherichia coli mak (P23917)
   allose kinase (EC 2.7.1.55): Escherichia coli alsK (P32718)
   activators (+): 5-({3-isopropoxy-5-[2-(3-thienyl)ethoxy]benzoyl}amino)-1,3,4-thiadiazole-2-carboxylic acid; 6-[(3isobutoxy-5-isopropoxybenzoyl)amino]nicotinic acid; Sorbitol
   inhibitors (-): (3-Bromo-phenyl)-aminomethylene-1,1-bisphosphonate; (9-Ethyl-9H-3-carbazolyl)-aminomethylene-1,1-biphosphonate; 1,5-Anhydro-D-glucitol 6-phosphate; 1,5-Anhydroglucitol 6-phosphate; 2,3-Bisphosphoglycerate; 2-(Pyridin-4-yl)-1-hydroxyethane-1,1-bisphosphonate; 2-Deoxy-D-glucose; 2-Phospho-D-glycerate; ADP; AMP; ATP4-; D-Fructose; D-Fructose 6-phosphate; D-Galactose; D-Glucosamine; D-Glucose 1,6-bisphosphate; D-Lyxose; D-Mannose; D-Xylose; Diphosphate; Fructose 1,6-bisphosphate; Fructose 6-phosphate; Geigerinin; Glycerate 3-phosphate; Glycerone phosphate; Mg2+; N-Acetyl-D-glucosamine; N-Acetylglucosamine; Phosphate; Phosphoenolpyruvate; Reduced glutathione; Stearate; Trehalose 6-phosphate; alpha,beta-Methylene ADP; alpha-D-Mannoheptulopyranose
   cofactors: Magnesium chloride; Mg2+
1094. D-Glucose + Levan <-> Sucrose + Levan
1095. NADP+ + D-Glucose <-> H+ + NADPH + D-Glucono-1,5-lactone
   glucose 1-dehydrogenase (EC 1.1.1.47): Bacillus megaterium gdhI (P39482), gdhII (P39483), gdhIV (P39485); Bos taurus; Mus musculus H6pd (Q8CFX1); Oncorhynchus mykiss; Rattus norvegicus H6pd (D4A7D7); Salmo salar
   D-xylose 1-dehydrogenase (NADP+) (EC 1.1.1.179): Sus scrofa DHDH (Q9TV69)
   trans-1,2-dihydrobenzene-1,2-diol dehydrogenase (EC 1.3.1.20): Canis familiaris DHDH (Q9TV68); Macaca fuscata DHDH (Q7JK39); Oryctolagus cuniculus DHDH (Q9TV70); Sus scrofa DHDH (Q9TV69)
   glucose 1-dehydrogenase (NADP+) (EC 1.1.1.119): Halobacterium volcanii
1096. ADP + D-Glucose <-> AMP + Glucose 6-phosphate
   ADP-specific glucokinase (EC 2.7.1.147): Pyrococcus furiosus glkA (Q9V2Z6)
1097. UDP-D-galactose + D-Glucose <-> alpha-Lactose + UDP
   lactose synthase (EC 2.4.1.22): Bos taurus B4GALT1 (P08037); Rattus norvegicus B4galt1 (P80225)
   activators (+): Mn2+; alpha-Lactalbumin
1098. ATP + D-Glucose <-> ADP + Glucose 6-phosphate
   hexokinase (EC 2.7.1.1): Bos taurus; Brugia malayi Bm4678 (Q56VN6); Homo sapiens HK1 (P19367); Rattus norvegicus; Saccharomyces cerevisiae; Schistosoma mansoni Q26609; Schizosaccharomyces pombe hxk1 (Q09756); Trypanosoma cruzi HK (Q8ST54)
   glucokinase (EC 2.7.1.2): Homo sapiens GCK (P35557)
   activators (+): Mg2+
   inhibitors (-): 1,5-Anhydroglucitol 6-phosphate; 6-Aminoglucose; AMP; Diphosphate
1099. H+ + NADPH + D-Glucose <-> NADP+ + D-Sorbitol
   aldehyde reductase (EC 1.1.1.21): Bos taurus AKR1B1 (P16116); Candida intermedia; Cryptococcus flavus; Homo sapiens AKR1B10 (O60218), AKR1B1 (P15121); Oryctolagus cuniculus AKR1B1 (P15122); Sus scrofa AKR1B1 (P80276)
   glycerol dehydrogenase (NADP+) (EC 1.1.1.72): Trichoderma reesei gld1 (Q0GYU5)
   glucuronate reductase (EC 1.1.1.19): Homo sapiens
   With NAD(+) or NADP(+) as acceptor (EC 1.1.1): Trichoderma reesei xyl1 (Q876L8)
   L-xylulose reductase (EC 1.1.1.10): Trichoderma reesei lxr3 (G0RH19)
   cofactors: Ammonium sulfate
1100. Strictosidine aglycone <-> Dialdehyde
1101. H2O + O2 + Aminoacetone <-> NH3 + H2O2 + Methylglyoxal
1102. CO2 + Aminoacetone <-> L-2-Amino-3-oxobutanoate
1103. ATP + Adenosyl cobinamide <-> ADP + Adenosyl cobinamide phosphate
1104. GTP + Adenosyl cobinamide <-> GDP + Adenosyl cobinamide phosphate
1105. 3 H+ + 3 NADPH + 3 O2 + Obtusifoliol <-> 4 H2O + 3 NADP+ + Formate + 4alpha-Methyl-5alpha-ergosta-8,14,24(28)-trien-3beta-ol
   sterol 14alpha-demethylase (EC 1.14.14.154): Aspergillus fumigatus cyp51B (E9QY26)
1106. O2 + Reduced acceptor + 17alpha-Hydroxyprogesterone <-> H2O + Acceptor + 11-Deoxycortisol
1107. O2 + Reduced acceptor + 1-Alkyl-2-acylglycerophosphoethanolamine <-> 2 H2O + Acceptor + O-1-Alk-1-enyl-2-acyl-sn-glycero-3-phosphoethanolamine
1108. 2 ATP + 2 H2O + Benzoyl-CoA + Reduced acceptor <-> 2 ADP + 2 Phosphate + Acceptor + S-1,5-Cyclohexadiene-1-carboxylate coenzymeA
   benzoyl-CoA reductase (EC 1.3.7.8): Thauera aromatica
1109. O2 + Linoleate + Reduced acceptor <-> 2 H2O + gamma-Linolenic acid + Acceptor
1110. Reduced acceptor + S-(Hercyn-2-yl)-L-cysteine S-oxide <-> Pyruvate + NH3 + Acceptor + Ergothioneine
   hercynylcysteine S-oxide lyase (EC 4.4.1.36): Neurospora crassa egt-2 (A7UX13)
   cofactors: Pyridoxal phosphate
1111. 3 O2 + 3 Reduced acceptor + Heme <-> 3 H2O + Fe2+ + Carbon monoxide + 3 Acceptor + Biliverdin
1112. O2 + Reduced acceptor + Dihydroceramide <-> 2 H2O + Acceptor + N-Acylsphingosine
1113. O2 + Reduced acceptor + Taxa-4(5),11(12)-diene <-> H2O + Acceptor + Taxa-4(20),11(12)-dien-5alpha-ol
   taxadiene 5alpha-hydroxylase (EC 1.14.14.176): Taxus cuspidata Q5J0E4, T5aOH (Q6WG30)
1114. S-Adenosyl-L-methionine + (S)-Scoulerine <-> S-Adenosyl-L-homocysteine + 5,8,13,13a-Tetrahydrocolumbamine
   (S)-scoulerine 9-O-methyltransferase (EC 2.1.1.117): Coptis japonica Q8H9A8
1115. L-Cysteine + NADP+ + Reduced glutathione <-> H+ + NADPH + S-Glutathionyl-L-cysteine
   protein-disulfide reductase (glutathione) (EC 1.8.4.2): Homo sapiens GLRX2 (Q9NS18)
1116. 2 Reduced glutathione + L-Cystine <-> 2 L-Cysteine + Oxidized glutathione
1117. Reduced glutathione <-> L-Cysteinylglycine + 5-Oxoproline
   glutathione-specific gamma-glutamylcyclotransferase (EC 4.3.2.7): Arabidopsis thaliana GGCT2 (Q84MC1), GGCT2 (Q84QC1); Mus musculus Chac1 (Q8R3J5); Saccharomyces cerevisiae GCG1 (P32656)
1118. ATP + Reduced glutathione + Spermidine <-> ADP + Phosphate + Glutathionylspermidine
   glutathionylspermidine synthase (EC 6.3.1.8): Crithidia fasciculata GSP (P90518)
   trypanothione synthase (EC 6.3.1.9): Trypanosoma brucei tryS (Q8IEX1)
   inhibitors (-): Reduced trypanothione
1119. 2 Reduced glutathione + Tetrachlorohydroquinone <-> Oxidized glutathione + HCl + 2,3,6-Trichlorohydroquinone
1120. Reduced glutathione + Leukotriene A4 <-> Leukotriene C4
   leukotriene-C4 synthase (EC 4.4.1.20): Homo sapiens LTC4S (Q16873)
   inhibitors (-): (R)-2-(2-((S)-1-(4-Chlorobenzyl)-4-methyl-6-((5-phenylpyridin-2-yl)methoxy)-4,5-dihydro-1H-thiopyrano[2,3,4-cd]indol-2-yl)ethoxy)butanoic acid
1121. Reduced glutathione + L-Amino acid <-> L-Cysteinylglycine + (5-L-Glutamyl)-L-amino acid
1122. H2O + Reduced glutathione <-> L-Glutamate + L-Cysteinylglycine
   gamma-glutamyltransferase (EC 2.3.2.2): Escherichia coli ggt (P18956)
1123. 2 Reduced glutathione + 2,5-Dichlorohydroquinone <-> Oxidized glutathione + HCl + Chlorohydroquinone
1124. Reduced glutathione + Formaldehyde <-> S-(Hydroxymethyl)glutathione
   S-(hydroxymethyl)glutathione dehydrogenase (EC 1.1.1.284): Bos taurus ADH5 (Q3ZC42)
1125. 2 Reduced glutathione + 2,3,6-Trichlorohydroquinone <-> Oxidized glutathione + HCl + 2,6-Dichlorohydroquinone
1126. ATP + Reduced glutathione + Glutathionylspermidine <-> ADP + Phosphate + Reduced trypanothione
   trypanothione synthase (EC 6.3.1.9): Crithidia fasciculata TRS (O60993); Trypanosoma brucei tryS (Q8IEX1)
1127. 2 Reduced glutathione + Dehydroascorbate <-> L-Ascorbate + Oxidized glutathione
   glutathione dehydrogenase (ascorbate) (EC 1.8.5.1): Arabidopsis thaliana; Caenorhabditis elegans gsto-1 (P34345); Spinacia oleracea Q9T2H6; Sus scrofa
1128. H2O2 + 2 Reduced glutathione <-> 2 H2O + Oxidized glutathione
   glutathione peroxidase (EC 1.11.1.9): Mus musculus Gpx1 (P11352); Rattus norvegicus Gpx1 (P04041), Gpx4 (P36970); Saccharomyces cerevisiae GRX2 (P17695), GRX1 (P25373)
   enzyme (EC ): Oryza sativa GRXC6 (P55142)
   cofactors: NADPH
1129. O2 + 2 Reduced glutathione <-> H2O2 + Oxidized glutathione
1130. 2 Reduced glutathione + L-Dehydroascorbate <-> L-Ascorbate + Oxidized glutathione
1131. NADP+ + 2 Reduced glutathione <-> H+ + NADPH + Oxidized glutathione
   glutathione-disulfide reductase (EC 1.8.1.7): Allochromatium vinosum Alvin_1323 (D3RSV1); Bos taurus; Enterococcus faecalis; Escherichia coli gor (P06715); Euglena gracilis; Homo sapiens GSR (P00390); Mus musculus Txnrd3 (Q99MD6); Rattus norvegicus Gsr (P70619); Sus scrofa; Trypanosoma congolense TPR (P13110)
   protein-disulfide reductase (glutathione) (EC 1.8.4.2): Homo sapiens GLRX2 (Q9NS18)
   inhibitors (-): 1-Phenyl-2,5-di(2-pyridyl)-phosphole AuCl
   cofactors: FAD
1132. NADP+ + Coenzyme A + Sinapoyl aldehyde <-> H+ + NADPH + Sinapoyl-CoA
   cinnamoyl-CoA reductase (EC 1.2.1.44): Arabidopsis thaliana CCR1 (Q9S9N9), CCR2 (Q9SAH9)
   inhibitors (-): 3,4-Dimethoxycinnamoyl-N-acetylcysteamine ethoxy phosphine oxide; 4-Coumaroyl-N-acetylcysteamine ethoxy phosphine oxide; 4-Methoxycinnamoyl-N-acetylcysteamine ethoxy phosphine oxide; Sinapoyl-N-acetylcysteamine ethoxy phosphine oxide
1133. Cl- + H+ + L-Tryptophan + O2 + FADH2 <-> 2 H2O + FAD + 7-Chloro-L-tryptophan
   tryptophan 7-halogenase (EC 1.14.19.9): Pseudomonas fluorescens prnA (P95480)
1134. NADP+ + Coenzyme A + 4-Hydroxycinnamyl aldehyde <-> H+ + NADPH + 4-Coumaroyl-CoA
   cinnamoyl-CoA reductase (EC 1.2.1.44): Arabidopsis thaliana CCR1 (Q9S9N9)
1135. 2 H2O + 3-Indoleacetonitrile <-> NH3 + Indole-3-acetate
1136. H2O + 2-Phosphonoacetaldehyde <-> Phosphate + Acetaldehyde
   phosphonoacetaldehyde hydrolase (EC 3.11.1.1): Bacillus cereus phnX (O31156)
   inhibitors (-): Tungstate; Vinyl sulfonate
   cofactors: Mg2+
1137. 2-Phosphonoacetaldehyde <-> Phosphonoacetate
1138. N-Monomethyl-2-aminoethylphosphonate <-> N-Dimethyl-2-aminoethylphosphonate
1139. N-Acylsphingosine + CMP-2-aminoethylphosphonate <-> CMP + Ceramide 2-aminoethylphosphonate
1140. Diacylglycerol + CMP-2-aminoethylphosphonate <-> CMP + Diacylglyceryl-2-aminoethylphosphonate
1141. H2O + (S)-3-Hydroxyisobutyryl-CoA <-> Coenzyme A + (S)-3-Hydroxyisobutyrate
   3-hydroxyisobutyryl-CoA hydrolase (EC 3.1.2.4): Homo sapiens HIBCH (Q6NVY1); Rattus norvegicus
1142. NAD+ + H2O + CDP-4-dehydro-3,6-dideoxy-D-glucose <-> NADH + H+ + CDP-4-dehydro-6-deoxy-D-glucose
1143. H2O + NADP+ + CDP-4-dehydro-3,6-dideoxy-D-glucose <-> H+ + NADPH + CDP-4-dehydro-6-deoxy-D-glucose
1144. H2O + NADP+ + 4-Hydroxyphenylacetaldehyde <-> H+ + NADPH + 4-Hydroxyphenylacetate
1145. Dopamine + 4-Hydroxyphenylacetaldehyde <-> H2O + (S)-Norcoclaurine
1146. NAD+ + H2O + 4-Hydroxyphenylacetaldehyde <-> NADH + H+ + 4-Hydroxyphenylacetate
1147. (S)-2-Acetolactate <-> 3-Hydroxy-3-methyl-2-oxobutanoate
1148. CO2 + (S)-2-Acetolactate <-> 2 Pyruvate
   acetolactate synthase (EC 2.2.1.6): Escherichia coli ilvM (P0ADG1), ilvG (P0DP90)
   inhibitors (-): 2-Oxobutyrate; Benzaldehyde
1149. LL-2,6-Diaminoheptanedioate <-> meso-2,6-Diaminoheptanedioate
   diaminopimelate epimerase (EC 5.1.1.7): Escherichia coli dapF (P0A6K1); Mycobacterium tuberculosis dapF (P9WP19); Thermotoga maritima dapF (Q9X1L0)
1150. H2O + 2-Pyrone-4,6-dicarboxylate <-> 4-Carboxy-2-hydroxyhexa-2,4-dienedioate
1151. H2O + UMP <-> Phosphate + Uridine
   5'-nucleotidase (EC 3.1.3.5): Bos taurus NT5E (Q05927); Escherichia coli; Helicobacter pylori hppA (Q6UC93); Homo sapiens; Rattus norvegicus
   enzyme (EC ): Drosophila melanogaster cN-IIIB (Q9W197); Homo sapiens NT5C3B (Q969T7)
   pseudouridine 5'-phosphatase (EC 3.1.3.96): Homo sapiens PUDP (Q08623)
   acid phosphatase (EC 3.1.3.2): Escherichia coli; Salmonella typhimurium phoN (P26976), aphA (P58683)
   activators (+): Cu2+
   cofactors: Mg2+
1152. Diphosphate + UMP <-> Uracil + 5-Phospho-alpha-D-ribose 1-diphosphate
   uracil phosphoribosyltransferase (EC 2.4.2.9): Arabidopsis thaliana UPP (Q9M336); Bacillus subtilis pyrR (P39765); Escherichia coli upp (P0A8F0); Toxoplasma gondii uprt (Q26998)
   activators (+): GTP
   inhibitors (-): 5-FU; UDP; UTP
   cofactors: Mg2+
1153. ATP + UMP <-> ADP + UDP
   UMP/CMP kinase (EC 2.7.4.14): Dictyostelium discoideum pyrK (P20425); Escherichia coli; Homo sapiens CMPK1 (P30085), CMPK2 (Q5EBM0)
   UMP kinase (EC 2.7.4.22): Bacillus subtilis pyrH (O31749); Escherichia coli pyrH (P0A7E9); Haemophilus influenzae pyrH (P43890); Neisseria meningitidis pyrH (P65932); Staphylococcus aureus pyrH (Q2FZ22); Streptococcus pneumoniae pyrH (Q97R83)
   guanylate kinase (EC 2.7.4.8): Arabidopsis thaliana GK-1 (P93757)
   (d)CMP kinase (EC 2.7.4.25): Escherichia coli cmk (P0A6I0); Mycobacterium tuberculosis cmk (P9WPA9)
   activators (+): 1,4-Dithiothreitol; GMP-PNP; GTP
   inhibitors (-): CMP; P1-(Adenosine-5')-P5-(uridine-5')-pentaphosphate; UTP
   cofactors: Mg2+; Mn2+
1154. NADP+ + (3R)-3-Hydroxytetradecanoyl-[acyl-carrier protein] <-> H+ + NADPH + 3-Oxotetradecanoyl-[acp]
1155. UDP-N-acetyl-D-glucosamine + (3R)-3-Hydroxytetradecanoyl-[acyl-carrier protein] <-> Holo-[acyl-carrier protein] + UDP-3-O-(3-hydroxytetradecanoyl)-N-acetylglucosamine
1156. (3R)-3-Hydroxytetradecanoyl-[acyl-carrier protein] <-> H2O + trans-Tetradec-2-enoyl-[acp]
1157. ATP + 2,3,2',3'-Tetrakis(3-hydroxytetradecanoyl)-D-glucosaminyl-1,6-beta- D-glucosamine 1-phosphate <-> ADP + 2,3,2'3'-Tetrakis(3-hydroxytetradecanoyl)-D-glucosaminyl-1,6-beta-D-glucosamine 1,4'-bisphosphate
1158. 2 H2O + NADP+ + (S)-Cheilanthifoline <-> H+ + NADPH + O2 + (S)-Scoulerine
1159. 2 H2O + NADP+ + Salutaridine <-> H+ + NADPH + O2 + (R)-Reticuline
1160. H+ + NADPH + trans-Hex-2-enoyl-CoA <-> NADP+ + Hexanoyl-CoA
   trans-2-enoyl-CoA reductase (NADPH) (EC 1.3.1.38): Homo sapiens; Rattus norvegicus
   enoyl-[acyl-carrier-protein] reductase (NADPH) (EC 1.3.1.104): Homo sapiens MECR (Q9BV79)
1161. NAD+ + 3alpha,7alpha,24-Trihydroxy-5beta-cholestanoyl-CoA <-> NADH + H+ + 3alpha,7alpha-Dihydroxy-5beta-24-oxocholestanoyl-CoA
1162. H+ + NADPH + O2 + Deoxyloganin <-> H2O + NADP+ + Loganin
1163. H2O + (R)-3-((R)-3-Hydroxybutanoyloxy)butanoate <-> 2 (R)-3-Hydroxybutanoate
   hydroxybutyrate-dimer hydrolase (EC 3.1.1.22): Acidovorax sp. sa1 Q9F1T8; Burkholderia pickettii Q9X6X9; Cupriavidus necator phaZ2 (Q0K9H3)
   poly(3-hydroxybutyrate) depolymerase (EC 3.1.1.75): Acidovorax sp. sa1
1164. O2 + Biphenyl-2,3-diol <-> 2-Hydroxy-6-oxo-6-phenylhexa-2,4-dienoate
   biphenyl-2,3-diol 1,2-dioxygenase (EC 1.13.11.39): Burkholderia xenovorans LB400 bphC (P47228)
   3,4-dihydroxy-9,10-secoandrosta-1,3,5(10)-triene-9,17-dione 4,5-dioxygenase (EC 1.13.11.25): Mycobacterium tuberculosis
1165. H2O + Chloroacetic acid <-> Glycolate + HCl
1166. O2 + 2,3-Dihydroxytoluene <-> 2-Hydroxy-6-keto-2,4-heptadienoate
   catechol 2,3-dioxygenase (EC 1.13.11.2): Pseudomonas stutzeri cdo (Q8KLV4); Rhodococcus sp.
   biphenyl-2,3-diol 1,2-dioxygenase (EC 1.13.11.39): Burkholderia xenovorans LB400 bphC (P47228)
   3-carboxyethylcatechol 2,3-dioxygenase (EC 1.13.11.16): Cupriavidus necator
1167. H2O + NADP+ + 2-Methylbenzaldehyde <-> H+ + NADPH + o-Toluate
1168. Acetyl-CoA + Succinyl-CoA <-> Coenzyme A + 3-Oxoadipyl-CoA
   3-oxoadipyl-CoA thiolase (EC 2.3.1.174): Pseudomonas sp. pcaF (Q8VPF1)
1169. Acetyl-CoA + 1-Organyl-2-lyso-sn-glycero-3-phosphocholine <-> Coenzyme A + 1-Alkyl-2-acetyl-sn-glycero-3-phosphocholine
1170. Acetyl-CoA + Hexanoyl-CoA <-> Coenzyme A + 3-Oxooctanoyl-CoA
   acetyl-CoA C-acyltransferase (EC 2.3.1.16): Rattus norvegicus Acaa1b (P07871), Scp2 (P11915), Acaa1a (P21775)
1171. Acetyl-CoA + L-2,4-Diaminobutanoate <-> Coenzyme A + N-gamma-Acetyldiaminobutyrate
1172. Pyruvate + H2O + Acetyl-CoA <-> Coenzyme A + D-Citramalate
   2-isopropylmalate synthase (EC 2.3.3.13): Mycobacterium tuberculosis leuA (P9WQB3)
1173. 2 Acetyl-CoA <-> Coenzyme A + Acetoacetyl-CoA
   acetyl-CoA C-acetyltransferase (EC 2.3.1.9): Arabidopsis thaliana PED1 (Q56WD9); Candida tropicalis PACTA (Q12598); Clostridium acetobutylicum thlA (P45359); Enterococcus faecalis EF_1364 (Q835L3), mvaE (Q9FD70); Helianthus annuus; Homo sapiens ACAT1 (P24752); Rattus norvegicus Acat1 (P17764), Acat2 (Q5XI22); Rhizobium sp. (Cicer); Sus scrofa LCTHIO (Q9TUF6); Thermus thermophilus; Zoogloea ramigera
   acetyl-CoA C-acyltransferase (EC 2.3.1.16): Candida tropicalis P33290; Escherichia coli fadA (P21151), fadB (P21177); Helianthus annuus; Mycobacterium tuberculosis fadA5 (I6XHI4), fadA6 (I6XHJ3); Rattus norvegicus Acaa1b (P07871), Scp2 (P11915), Acaa2 (P13437), Acaa1a (P21775)
   [acyl-carrier-protein] S-acetyltransferase (EC 2.3.1.38): Streptomyces collinus
   activators (+): K+; KCl; NaCl
   cofactors: Mg2+
1174. Acetyl-CoA + 10-Deacetylbaccatin III <-> Coenzyme A + Baccatin III
1175. Acetyl-CoA + D-Phenylalanine <-> Coenzyme A + N-Acetyl-D-phenylalanine
1176. H2O + Acetyl-CoA <-> Coenzyme A + Acetate
   2-isopropylmalate synthase (EC 2.3.3.13): Mycobacterium tuberculosis leuA (P9WQB3)
   acetyl-CoA hydrolase (EC 3.1.2.1): Gallus gallus HMGCS1 (P23228); Rattus norvegicus; Wickerhamomyces anomalus EAT1 (A0A1E3P8S6)
   (S)-methylmalonyl-CoA hydrolase (EC 3.1.2.17): Rattus norvegicus
   carboxymethylproline synthase (EC 2.3.1.226): Erwinia carotovora carB (Q9XB60)
   4-hydroxybenzoyl-CoA thioesterase (EC 3.1.2.23): Arthrobacter sp. fcbC (Q04416)
   acyl-CoA hydrolase (EC 3.1.2.20): Homo sapiens ACOT13 (Q9NPJ3)
   hydroxymethylglutaryl-CoA synthase (EC 2.3.3.10): Gallus gallus HMGCS1 (P23228)
   enzyme (EC ): Mammalia
   homoserine O-acetyltransferase (EC 2.3.1.31): Saccharomyces cerevisiae MET2 (P08465)
   Thiolester hydrolases (EC 3.1.2): Escherichia coli entH (P0A8Y8)
   palmitoyl-CoA hydrolase (EC 3.1.2.2): Homo sapiens THEM4 (Q5T1C6)
   Carboxylic ester hydrolases (EC 3.1.1): Penicillium brevicompactum mpaH' (A0A0B5LB55)
   cofactors: Magnesium chloride
1177. Acetyl-CoA + 4-Hydroxybutanoate <-> Acetate + 4-Hydroxybutyryl-CoA
1178. Phosphate + Acetyl-CoA <-> Coenzyme A + Acetyl phosphate
   phosphate acetyltransferase (EC 2.3.1.8): Escherichia coli pta (P0A9M8); Lactococcus lactis subsp. cremoris; Lactococcus lactis subsp. lactis; Methanosarcina thermophila pta (P38503)
   phosphate butyryltransferase (EC 2.3.1.19): Clostridium acetobutylicum
1179. Acetyl-CoA + Putrescine <-> Coenzyme A + N1-Acetylputrescine
1180. L-Phenylalanine + Acetyl-CoA <-> Coenzyme A + N-Acetyl-L-phenylalanine
1181. Acetyl-CoA + Formate <-> Pyruvate + Coenzyme A
   formate C-acetyltransferase (EC 2.3.1.54): Enterococcus faecalis; Lactococcus lactis subsp. cremoris; Lactococcus lactis subsp. lactis pfl (O32797); Streptococcus bovis pfl (O66391); Streptococcus mutans pfl (Q59934)
   inhibitors (-): Glyceraldehyde 3-phosphate; Glycerone phosphate
1182. H2O + Acetyl-CoA + 2,3,4,5-Tetrahydrodipicolinate <-> Coenzyme A + N-Acetyl-L-2-amino-6-oxopimelate
1183. Glycine + Acetyl-CoA <-> Coenzyme A + 2-Amino-acetoacetate
   glycine C-acetyltransferase (EC 2.3.1.29): Escherichia coli kbl (P0AB77)
1184. L-Aspartate + Acetyl-CoA <-> Coenzyme A + N-Acetyl-L-aspartate
1185. Acetyl-CoA + D-Glucosamine 6-phosphate <-> Coenzyme A + N-Acetyl-D-glucosamine 6-phosphate
   glucosamine-phosphate N-acetyltransferase (EC 2.3.1.4): Aspergillus fumigatus AFUA_6G02460 (Q4WCU5); Homo sapiens GNPNAT1 (Q96EK6); Mus musculus Gnpnat1 (Q9JK38); Neurospora crassa NCU01902 (Q7SHA4); Oryza sativa GNA1 (Q5U9F2); Saccharomyces cerevisiae GNA1 (P43577); Sus scrofa
1186. Acetyl-CoA + N6-Hydroxy-L-lysine <-> Coenzyme A + N6-Acetyl-N6-hydroxy-L-lysine
1187. Glycine + Acetyl-CoA <-> Coenzyme A + L-2-Amino-3-oxobutanoate
   glycine C-acetyltransferase (EC 2.3.1.29): Thermus thermophilus TTHA1582 (Q5SHZ8)
1188. Acetyl-CoA + Serotonin <-> Coenzyme A + N-Acetylserotonin
   aralkylamine N-acetyltransferase (EC 2.3.1.87): Homo sapiens AANAT (Q16613); Oryza sativa SNAT1 (Q5KQI6); Ovis aries AANAT (Q29495); Rattus norvegicus Aanat (Q64666)
1189. L-Serine + Acetyl-CoA <-> Coenzyme A + O-Acetyl-L-serine
   serine O-acetyltransferase (EC 2.3.1.30): Arabidopsis thaliana SAT3 (Q39218), SAT5 (Q42538), SAT1 (Q42588), SAT2 (Q8S895), SAT4 (Q8W2B8); Escherichia coli cysE (P0A9D4), cysE (P0A9D5), cysE (P0A9D6); Haemophilus influenzae cysE (P43886); Trypanosoma cruzi SAT (Q9BKB1)
   Acyltransferases (EC 2.3.1): Schizosaccharomyces pombe cys2 (Q10341)
   inhibitors (-): Cysteine; Glycine; L-Cysteine; S-Methyl-L-cysteine; desulfo-CoA
1190. Acetyl-CoA + D-Glucosamine <-> N-Acetyl-D-glucosamine + Coenzyme A
   glucosamine-1-phosphate N-acetyltransferase (EC 2.3.1.157): Escherichia coli glmU (P0ACC7)
1191. O2 + 3-Vinylcatechol <-> 2-Hydroxy-6-oxoocta-2,4,7-trienoate
1192. Oxidized glutathione + Hydroquinone + HCl <-> 2 Reduced glutathione + Chlorohydroquinone
1193. NADP+ + HCl + 4-Chlorobenzoyl-CoA <-> H+ + NADPH + 2,4-Dichlorobenzoyl-CoA
1194. HCl + trans-2-Chloro-4-carboxymethylenebut-2-en-1,4-olide <-> 2,5-Dichloro-cis,cis-muconate
1195. gamma-Pentachlorocyclohexene <-> HCl + 1,3,4,6-Tetrachloro-1,4-cyclohexadiene
1196. O2 + 3,6-Dichlorocatechol <-> 2,5-Dichloro-cis,cis-muconate
1197. O2 + 4-Chlorocatechol <-> 5-Chloro-2-hydroxymuconic semialdehyde
1198. UDP-N-acetyl-D-glucosamine + MurAc(oyl-L-Ala-D-gamma-Glu-L-Lys-D-Ala-D-Ala)-diphospho-undecaprenol <-> UDP + Undecaprenyl-diphospho-N-acetylmuramoyl-(N-acetylglucosamine)-L-alanyl-gamma-D-glutamyl-L-lysyl-D-alanyl-D-alanine
1199. UDP-N-acetyl-D-glucosamine + Undecaprenyl-diphospho-N-acetylmuramoyl-L-alanyl-D-glutamyl-meso-2,6-diaminopimeloyl-D-alanyl-D-alanine <-> UDP + Undecaprenyl-diphospho-N-acetylmuramoyl-(N-acetylglucosamine)-L-alanyl-D-glutamyl-meso-2,6-diaminopimeloyl-D-alanyl-D-alanine
1200. ATP + 4-(Cytidine 5'-diphospho)-2-C-methyl-D-erythritol <-> ADP + 2-Phospho-4-(cytidine 5'-diphospho)-2-C-methyl-D-erythritol
1201. 1-Deoxy-D-xylulose 5-phosphate + 3-Amino-2-oxopropyl phosphate <-> Phosphate + 2 H2O + Pyridoxine phosphate
1202. S-Adenosyl-L-methionine + N-Acetyl-N6,O-didemethylpuromycin-5'-phosphate <-> S-Adenosyl-L-homocysteine + N-Acetyl-O-demethylpuromycin-5'-phosphate
1203. NADP+ + D-Sorbitol 6-phosphate <-> H+ + NADPH + Sorbose 1-phosphate
1204. NAD+ + D-Sorbitol 6-phosphate <-> beta-D-Fructose 6-phosphate + NADH + H+
1205. H2O + D-Mannitol 1-phosphate <-> Phosphate + D-Mannitol
   mannitol-1-phosphatase (EC 3.1.3.22): Streptococcus bovis
   activators (+): HPr S46D
1206. NAD+ + D-Mannitol 1-phosphate <-> beta-D-Fructose 6-phosphate + NADH + H+
1207. ATP + D-Fructose 1-phosphate <-> ADP + D-Fructose 1,6-bisphosphate
   6-phosphofructokinase (EC 2.7.1.11): Escherichia coli; Saccharomyces pastorianus
   1-phosphofructokinase (EC 2.7.1.56): Clostridium difficile; Clostridium pasteurianum; Haloarcula vallismortis; Pseudomonas doudoroffii
   cofactors: Mg2+
1208. ATP + D-Fructose 1-phosphate <-> beta-D-Fructose 1,6-bisphosphate + ADP
1209. D-Fructose 1-phosphate <-> Glycerone phosphate + D-Glyceraldehyde
   fructose-bisphosphate aldolase (EC 4.1.2.13): Ceratitis capitata; Drosophila melanogaster; Escherichia coli; Helix pomatia; Homo sapiens ALDOA (P04075), ALDOB (P05062), ALDOC (P09972); Lampetra japonica P53445, P53446; Micrococcus aerogenes; Oryctolagus cuniculus ALDOA (P00883), ALDOB (P79226); Pisum sativum P46256, P46257, Q01516, Q01517; Pyrococcus furiosus fba (P58314); Rattus norvegicus Aldob (P00884), Aldoa (P05065), Aldoc (P09117); Ricinus communis; Spinacia oleracea P16096, P29356; Staphylococcus aureus; Thermococcus kodakaraensis fba (Q8J308); Thermoproteus tenax fba (P58315); Triticum aestivum ald (Q8VWM9); Trypanosoma brucei Tb10.70.1370 (Q38B42); Zea mays P08440
   activators (+): Citrate
   inhibitors (-): ATP
1210. H2O + Lactose 6-phosphate <-> beta-D-Glucose + D-Galactose 6-phosphate
1211. D-Mannose 6-phosphate <-> beta-D-Fructose 6-phosphate
1212. D-Mannose 6-phosphate <-> D-Mannose 1-phosphate
   phosphoglucomutase (EC 5.4.2.2): Zea mays
   phosphomannomutase (EC 5.4.2.8): Oryctolagus cuniculus; Pseudomonas aeruginosa; Zea mays
   activators (+): Glucose 1,6-bisphosphate; Mg2+
1213. alpha-D-Glucose 6-phosphate + UDPglucose <-> UDP + Trehalose 6-phosphate
1214. alpha-D-Glucose 6-phosphate + UDP-D-glucose <-> UDP + Trehalose 6-phosphate
1215. alpha-D-Glucose 6-phosphate + H2O <-> Phosphate + alpha-D-Glucose
1216. alpha-D-Glucose 6-phosphate <-> beta-D-Fructose 6-phosphate
   glucose-6-phosphate isomerase (EC 5.3.1.9): Rattus norvegicus; Saccharomyces cerevisiae
1217. alpha-D-Glucose 6-phosphate <-> beta-D-Glucose 6-phosphate
   glucose-6-phosphate 1-epimerase (EC 5.1.3.15): Saccharomyces cerevisiae PGI1 (P12709)
   enzyme (EC ): Saccharomyces cerevisiae
1218. NAD+ + D-Galactitol 1-phosphate <-> NADH + H+ + D-Tagatose 6-phosphate
1219. NAD+ + D-Lactate <-> Pyruvate + NADH + H+
   With NAD(+) or NADP(+) as acceptor (EC 1.1.1): Enterococcus faecium vanH (Q05709); Lactobacillus delbrueckii subsp. bulgaricus hdhA (Q48534)
   D-lactate dehydrogenase (EC 1.1.1.28): Lactobacillus brevis; Lactobacillus delbrueckii subsp. bulgaricus ldhA (P26297); Lactobacillus helveticus P30901; Lactobacillus leichmannii; Lactobacillus pentosus P26298; Lactobacillus plantarum ldhD (Q88VJ2); Leuconostoc mesenteroides; Oenococcus oeni; Pediococcus damnosus; Pediococcus pentosaceus
   L-lactate dehydrogenase (EC 1.1.1.27): Lactococcus lactis subsp. lactis; Streptococcus mutans ldh (P26283)
   activators (+): Fructose 1,6-bisphosphate
   inhibitors (-): ADP; ATP; Cupric sulfate; GTP; Iodoacetic acid; L-Lactate; Mercuric chloride; Oxamate; p-Hydroxymercuribenzoate
1220. NADH + H+ + Methylglyoxal <-> NAD+ + Hydroxyacetone
   aldehyde reductase (EC 1.1.1.21): Candida tenuis
   With NAD(+) or NADP(+) as acceptor (EC 1.1.1): Escherichia coli ydjG (P77256)
1221. NAD+ + H2O + Methylglyoxal <-> Pyruvate + NADH + H+
   2-oxoaldehyde dehydrogenase (NAD+) (EC 1.2.1.23): Capra hircus; Ovis aries
   lactaldehyde dehydrogenase (EC 1.2.1.22): Escherichia coli aldA (P25553)
   aminobutyraldehyde dehydrogenase (EC 1.2.1.19): Escherichia coli patD (P77674)
   activators (+): L-2-Aminopropan-1-ol
   inhibitors (-): NADP+
1222. H+ + NADPH + Methylglyoxal <-> NADP+ + Hydroxyacetone
   sepiapterin reductase (EC 1.1.1.153): Rattus norvegicus Spr (P18297)
   With NAD(+) or NADP(+) as acceptor (EC 1.1.1): Arabidopsis thaliana AKR4C8 (O80944), AKR4C9 (Q0PGJ6), ChlADR1 (Q9FZ42), ChlADR2 (Q9SQR2), SDR2b (Q9ZUH5); Bacillus subtilis yhdN (P80874); Escherichia coli dkgB (P30863), yeaE (P76234), ydjG (P77256), gpr (Q46851), dkgA (Q46857)
   alcohol dehydrogenase (NADP+) (EC 1.1.1.2): Gallus gallus; Homo sapiens AKR1A1 (P14550)
   aldehyde reductase (EC 1.1.1.21): Cryptococcus flavus; Gallus gallus; Homo sapiens AKR1B1 (P15121)
   alcohol dehydrogenase (EC 1.1.1.1): Pyrococcus furiosus adhA (O73949)
   trans-1,2-dihydrobenzene-1,2-diol dehydrogenase (EC 1.3.1.20): Canis familiaris DHDH (Q9TV68); Macaca fuscata fuscata DHDH (Q7JK39)
   Succinic semialdehyde reductase (EC 1.1.1.n11): Mus musculus Akr7a2 (Q8CG76)
1223. H2O + NADP+ + Methylglyoxal <-> Pyruvate + H+ + NADPH
   2-oxoaldehyde dehydrogenase (NADP+) (EC 1.2.1.49): Capra hircus; Homo sapiens; Ovis aries; Rattus norvegicus
   2-oxoaldehyde dehydrogenase (NAD+) (EC 1.2.1.23): Ovis aries
   aminobutyraldehyde dehydrogenase (EC 1.2.1.19): Escherichia coli patD (P77674)
   activators (+): 2-Amino-1-propanol; L-2-Aminopropan-1-ol; L-Serine methyl ester
1224. NH3 + Acetaldehyde + Cyanide <-> H2O + alpha-Aminopropiononitrile
1225. NAD+ + H2O + Acetaldehyde <-> NADH + H+ + Acetate
   aldehyde dehydrogenase (NAD+) (EC 1.2.1.3): Bos taurus ALDH2 (P20000); Capra hircus; Equus caballus ALDH2 (P12762); Homo sapiens ALDH1A1 (P00352), ALDH2 (P05091), ADH1A (P07327), ALDH9A1 (P49189); Mus musculus; Rattus norvegicus Aldh1a7 (P13601), Aldh1a1 (P51647)
   aldehyde dehydrogenase [NAD(P)+] (EC 1.2.1.5): Homo sapiens ALDH3A1 (P30838); Rattus norvegicus Aldh3a1 (P11883); Saccharomyces cerevisiae
   long-chain-aldehyde dehydrogenase (EC 1.2.1.48): Homo sapiens
   succinate-semialdehyde dehydrogenase (NAD+) (EC 1.2.1.24): Homo sapiens ALDH5A1 (P51649)
   With NAD(+) or NADP(+) as acceptor (EC 1.2.1): Rattus norvegicus Q7M053
   aminobutyraldehyde dehydrogenase (EC 1.2.1.19): Escherichia coli patD (P77674)
   retinal dehydrogenase (EC 1.2.1.36): Homo sapiens ALDH1A1 (P00352)
   L-aminoadipate-semialdehyde dehydrogenase (EC 1.2.1.31): Ctenopharyngodon idella aldh7a1 (P84463)
   enzyme (EC ): Saccharomyces cerevisiae
   fluoroacetaldehyde dehydrogenase (EC 1.2.1.69): Streptomyces cattleya SCAT_0945 (F8JX40)
   L-glutamate gamma-semialdehyde dehydrogenase (EC 1.2.1.88): Homo sapiens
   inhibitors (-): 3-Benzyl-7,8-diacetoxy-2-methylchromone; 3-Phenyl-7-hydroxyflavone; 4'-Isopropylisoflavone; 7-Chloro-4A,5,6,7,8,8A-hexahydro-4-methyl-3-phenylcoumarin; 7-Hydroxy-4-phenylcoumarin; 7-Methyl-4-phenyl-3,4-dihydrocoumarin; ADPribose; Acacetin; Chloral hydrate; Daidzin; Disulfiram; Flavone; Genistein 7-O-beta-D-glucoside; Ononin; Prunetin; S-Methyl-N,N-diethylthiocarbamate sulfoxide; thio-NAD+
1226. Pyruvate + Acetaldehyde <-> 4-Hydroxy-2-oxopentanoate
   4-hydroxy-2-oxovalerate aldolase (EC 4.1.3.39): Burkholderia xenovorans bphI (P51015), TTHB247 (Q53WH9); Burkholderia xenovorans LB400 bphI (P51015), bphJ (Q79AF6); Thermus thermophilus TTHB247 (Q53WH9), TTHB246 (Q53WI0), bphJ (Q79AF6)
   4-hydroxy-2-oxoheptanedioate aldolase (EC 4.1.2.52): Escherichia coli hpcH (Q47098)
   Aldehyde-lyases (EC 4.1.2): Escherichia coli hpcH (Q47098)
   4-hydroxy-4-methyl-2-oxoglutarate aldolase (EC 4.1.3.17): Pseudomonas putida Pput_1361 (A5W059)
   inhibitors (-): 2-Oxobutyrate; 2-Oxopentanoate; 4-Methyl-2-oxopentanoate; Glyoxylate; Oxalate; Pyruvate
   cofactors: Ca2+; Co2+; Coenzyme A; Mg2+; Mn2+; NAD+; NADH; NADP+; Ni2+
1227. H2O + NADP+ + Acetaldehyde <-> H+ + NADPH + Acetate
   aldehyde dehydrogenase [NAD(P)+] (EC 1.2.1.5): Homo sapiens; Saccharomyces cerevisiae ALD5 (P40047), ALD4 (P46367)
   aldehyde dehydrogenase (NAD+) (EC 1.2.1.3): Equus caballus ALDH2 (P12762)
   aminobutyraldehyde dehydrogenase (EC 1.2.1.19): Escherichia coli patD (P77674)
   aldehyde dehydrogenase (NADP+) (EC 1.2.1.4): Arthrobacter nicotinovorans aldh (Q8GAK7); Escherichia coli aldB (P37685); Rattus norvegicus; Saccharomyces cerevisiae ALD6 (P54115)
   2,5-dioxovalerate dehydrogenase (EC 1.2.1.26): Acinetobacter baylyi ACIAD0131 (Q6FFQ0)
   phenylacetaldehyde dehydrogenase (EC 1.2.1.39): Aromatoleum aromaticum ebA4954 (Q5P171)
   L-glutamate gamma-semialdehyde dehydrogenase (EC 1.2.1.88): Homo sapiens
   activators (+): Mg2+
1228. NAD+ + Coenzyme A + Acetaldehyde <-> NADH + H+ + Acetyl-CoA
   acetaldehyde dehydrogenase (acetylating) (EC 1.2.1.10): Burkholderia xenovorans bphI (P51015), TTHB246 (Q53WI0), bphJ (Q79AF6); Burkholderia xenovorans LB400 bphI (P51015), bphJ (Q79AF6); Clostridium beijerinckii; Thermus thermophilus bphI (P51015), TTHB247 (Q53WH9), TTHB246 (Q53WI0)
   butanal dehydrogenase (EC 1.2.1.57): Clostridium acetobutylicum
1229. ATP + Glycine + 5-Phospho-beta-D-ribosylamine <-> ADP + Phosphate + 5'-Phosphoribosylglycinamide
1230. Glycine + Choloyl-CoA <-> Coenzyme A + Glycocholate
   bile acid-CoA:amino acid N-acyltransferase (EC 2.3.1.65): Bos taurus; Homo sapiens BAAT (Q14032); Rattus norvegicus
1231. Glycine + L-Arginine <-> L-Ornithine + Guanidinoacetate
   glycine amidinotransferase (EC 2.1.4.1): Homo sapiens GATM (P50440); Rattus norvegicus
1232. Glycine + S-Adenosyl-L-methionine <-> S-Adenosyl-L-homocysteine + Sarcosine
   glycine N-methyltransferase (EC 2.1.1.20): Homo sapiens GNMT (Q14749); Oryctolagus cuniculus GNMT (Q29513); Rattus norvegicus Gnmt (P13255); Sus scrofa GNMT (Q29555)
1233. H2O + Glycine + O2 <-> NH3 + Glyoxylate + H2O2
   glycine oxidase (EC 1.4.3.19): Bacillus subtilis thiO (O31616)
   L-amino-acid oxidase (EC 1.4.3.2): Ophiophagus hannah
1234. Glycine + Succinyl-CoA <-> Coenzyme A + CO2 + 5-Aminolevulinate
1235. Glycine + Benzoyl-CoA <-> Coenzyme A + Hippurate
   glycine N-benzoyltransferase (EC 2.3.1.71): Homo sapiens GLYAT (Q6IB77); Ovis aries
1236. ATP + Glycine + gamma-L-Glutamyl-L-cysteine <-> ADP + Phosphate + Reduced glutathione
   glutathione synthase (EC 6.3.2.3): Pasteurella multocida gshAB (Q9CM00); Streptococcus agalactiae gshAB (Q8DXM9)
1237. S-Adenosyl-L-methionine + Demethylmacrocin <-> S-Adenosyl-L-homocysteine + Macrocin
1238. ATP + dTDP <-> ADP + dTTP
   nucleoside-diphosphate kinase (EC 2.7.4.6): Acanthamoeba polyphaga mimivirus NDK (Q5UQL3); Homo sapiens; Pisum sativum ndpk (Q9SP13); Saccharomyces cerevisiae YNK1 (P36010)
   inhibitors (-): Theophylline
   cofactors: Mg2+